Glycine signalling
Organism: Homo sapiens
Source: CellChatDB v2

Ligand -> receptor pairs (+ joins subunits):
- SLC6A5+SHMT1 -> GLRA1+GLRB (non-protein signaling; PMID 9131721)
- SLC6A5+SHMT1 -> GLRA2 (non-protein signaling; PMID 9131721)
- SLC6A9+SHMT1 -> GLRA1+GLRB (non-protein signaling; PMID 9131721)
- SLC6A9+SHMT1 -> GLRA2 (non-protein signaling; PMID 9131721)
- SLC6A5+SHMT2 -> GLRA1+GLRB (non-protein signaling; PMID 9131721)
- SLC6A5+SHMT2 -> GLRA2 (non-protein signaling; PMID 9131721)
- SLC6A9+SHMT2 -> GLRA1+GLRB (non-protein signaling; PMID 9131721)
- SLC6A9+SHMT2 -> GLRA2 (non-protein signaling; PMID 9131721)

Ligand-side genes: SHMT1 (Serine hydroxymethyltransferase, cytosolic); SHMT2 (Serine hydroxymethyltransferase, mitochondrial); SLC6A5 (Sodium- and chloride-dependent glycine transporter 2); SLC6A9 (Sodium- and chloride-dependent glycine transporter 1)
Receptor genes: GLRA1 (Glycine receptor subunit alpha-1); GLRA2 (Glycine receptor subunit alpha-2); GLRB (Glycine receptor subunit beta)